Pyracarbolid
KEGG compound C18914

Properties
Formula: C13H15NO2
Exact mass: 217.1103
Mol weight: 217.2637

Classification
Pesticides > Obsolete pesticides > Fungicides > Amide fungicides

Cross-references
CAS: 24691-76-7
PubChem: 124489586
ChEBI: 82057
